SMAD1-SMAD4 complex
Organism: Homo sapiens
Complex Portal accession: CPX-54
Also called: SMAD1/SMAD4 transcription factor complex
Assembly: Heterotrimer

A transcription factor complex which binds to the promoters of target genes and recruits co-activators and histone acetyltransferases, such as p300, CBP and P300/CBP-associated factor, facilitating transcription. In response to TGF-beta/activin-family protein binding, primarily BMP (bone morphogenetic proteins), TGF-beta type II receptors phosphorylate TGF-beta type I receptors (ALK1, 2, 3 and 6) which in turn phosphorylates SMAD1 on Ser-463 and Ser-465. This enables binding to SMAD4 to form heteromeric SMAD complexes that enter the nucleus to initiate gene transcription. Because of their relatively low DNA-binding affinity, SMAD complexes interact with a wide variety of DNA-binding proteins. Crosstalk with other signalling pathways and interaction with other DNA-binding cofactors define the specific binding patterns of SMADs; in addition, interaction with coactivators/corepressors modulates their transcriptional activity.

Properties: Preferential formation of the regulatory R-Smad/SMAD4 heterotrimer over the R-Smad homotrimer is largely enthalpy driven, contributed by the unique presence of strong electrostatic interactions within the heterotrimeric interfaces. These electrostatic interactions exist only in the heterotrimer due to specific charged residues in the SMAD4 subunit, Asp-493 and Arg-378, mediating complementary electrostatic interactions with the neighboring R-Smad subunits.

Gene Ontology: transcription, DNA-templated (GO:0006351); BMP signaling pathway (GO:0030509); transforming growth factor beta receptor signaling pathway (GO:0007179); sequence-specific DNA binding transcription factor activity (GO:0003700); heteromeric SMAD protein complex (GO:0071144); double-stranded DNA binding (GO:0003690)

Components:
SMAD4 (SMAD family member 4, UniProt Q13485), 1 copy
SMAD1 (SMAD family member 1, UniProt Q15797), 2 copies

Evidence: physical interaction evidence used in manual assertion (ECO:0000353); intact:EBI-10112052
References: PMID 16322555